Organism: Homo sapiens
Category: Metabolic

Summary:
Metabolites of Trilaciclib are predicted with biotransformer.

Proteins:
Cytochrome P450 3A4 (CYP3A4, P08684)

Compounds and other labels in the diagram:
Liver

References:
PMID 35536252

Pathway: Trilaciclib Predicted Metabolism Pathway new (PW176156)